Organism: Homo sapiens
Source: CORUM
Cell line: HCT116 cells
Purification: anti tag coimmunoprecipitation
Reference: PMID 21828050

Subunits (3):
- KLHL7 (kelch like family member 7): Kelch-like protein 7
- CUL3 (cullin 3): Cullin-3
- RBX1 (ring-box 1): E3 ubiquitin-protein ligase RBX1

Complex: Ubiquitin E3 ligase (CUL3, KLHL7, RBX1)
Functions: cullin-RING ubiquitin ligase complex; proteasome-mediated ubiquitin-dependent protein catabolic process
Disease: Ala-153 mutations in KLHL7 that attenuate its interaction and co-localization with Cul3 cause autosomal dominant retinitis pigmentosa.
